Organism: Homo sapiens

Ligands in cell-cell communication lists:
1. COL4A1 (Collagen alpha-1(IV) chain): listed by CellChatDB (via LIANA), CellChatDB v2, CellPhoneDB (via LIANA), Cellinker (via LIANA), ICELLNET (via LIANA), LIANA consensus; COLLAGEN signalling; ecm-receptor; KEGG: hsa04512
2. COL1A1 (Collagen alpha-1(I) chain): listed by CellChatDB (via LIANA), CellChatDB v2, CellPhoneDB (via LIANA), ICELLNET (via LIANA), LIANA consensus; COLLAGEN signalling; ecm-receptor; KEGG: hsa04512
3. COL1A2 (Collagen alpha-2(I) chain): listed by CellChatDB (via LIANA), CellChatDB v2, CellPhoneDB (via LIANA), ICELLNET (via LIANA), LIANA consensus; COLLAGEN signalling; ecm-receptor; KEGG: hsa04512
4. COL2A1 (Collagen alpha-1(II) chain): listed by CellChatDB (via LIANA), CellChatDB v2, CellPhoneDB (via LIANA), ICELLNET (via LIANA), LIANA consensus; COLLAGEN signalling; ecm-receptor; KEGG: hsa04512
5. COL4A2 (Collagen alpha-2(IV) chain): listed by CellChatDB (via LIANA), CellChatDB v2, CellPhoneDB (via LIANA), ICELLNET (via LIANA), LIANA consensus; COLLAGEN signalling; ecm-receptor; KEGG: hsa04512
6. COL4A3 (Collagen alpha-3(IV) chain): listed by CellChatDB (via LIANA), CellChatDB v2, CellPhoneDB (via LIANA), ICELLNET (via LIANA), LIANA consensus; COLLAGEN signalling; ecm-receptor; KEGG: hsa04512
7. COL4A4 (Collagen alpha-4(IV) chain): listed by CellChatDB (via LIANA), CellChatDB v2, CellPhoneDB (via LIANA), ICELLNET (via LIANA), LIANA consensus; COLLAGEN signalling; ecm-receptor; KEGG: hsa04512
8. COL4A5 (Collagen alpha-5(IV) chain): listed by CellChatDB (via LIANA), CellChatDB v2, CellPhoneDB (via LIANA), ICELLNET (via LIANA), LIANA consensus; COLLAGEN signalling; ecm-receptor; KEGG: hsa04512
9. COL4A6 (Collagen alpha-6(IV) chain): listed by CellChatDB (via LIANA), CellChatDB v2, CellPhoneDB (via LIANA), ICELLNET (via LIANA), LIANA consensus; COLLAGEN signalling; ecm-receptor; KEGG: hsa04512
10. COL6A1 (Collagen alpha-1(VI) chain): listed by CellChatDB (via LIANA), CellChatDB v2, CellPhoneDB (via LIANA), ICELLNET (via LIANA), LIANA consensus; COLLAGEN signalling; ecm-receptor; KEGG: hsa04512
11. COL6A2 (Collagen alpha-2(VI) chain): listed by CellChatDB (via LIANA), CellChatDB v2, CellPhoneDB (via LIANA), ICELLNET (via LIANA), LIANA consensus; COLLAGEN signalling; ecm-receptor; KEGG: hsa04512
12. COL6A3 (Collagen alpha-3(VI) chain): listed by CellChatDB (via LIANA), CellChatDB v2, CellPhoneDB (via LIANA), ICELLNET (via LIANA), LIANA consensus; COLLAGEN signalling; ecm-receptor; KEGG: hsa04512
13. COL6A5 (Collagen alpha-5(VI) chain): listed by CellChatDB (via LIANA), CellChatDB v2, CellPhoneDB (via LIANA), ICELLNET (via LIANA), LIANA consensus; COLLAGEN signalling; ecm-receptor; KEGG: hsa04512
14. COL6A6 (Collagen alpha-6(VI) chain): listed by CellChatDB (via LIANA), CellChatDB v2, CellPhoneDB (via LIANA), ICELLNET (via LIANA), LIANA consensus; COLLAGEN signalling; ecm-receptor; KEGG: hsa04512
15. COL9A1 (Collagen alpha-1(IX) chain): listed by CellChatDB (via LIANA), CellChatDB v2, CellPhoneDB (via LIANA), ICELLNET (via LIANA), LIANA consensus; COLLAGEN signalling; ecm-receptor; KEGG: hsa04512
16. COL9A2 (Collagen alpha-2(IX) chain): listed by CellChatDB (via LIANA), CellChatDB v2, CellPhoneDB (via LIANA), ICELLNET (via LIANA), LIANA consensus; COLLAGEN signalling; ecm-receptor; KEGG: hsa04512
17. COL9A3 (Collagen alpha-3(IX) chain): listed by CellChatDB (via LIANA), CellChatDB v2, CellPhoneDB (via LIANA), ICELLNET (via LIANA), LIANA consensus; COLLAGEN signalling; ecm-receptor; KEGG: hsa04512
18. SEMA7A (Semaphorin-7A): listed by CellChatDB (via LIANA), CellPhoneDB (via LIANA), Cellinker (via LIANA), ICELLNET (via LIANA), LIANA consensus
19. ANGPTL1 (Angiopoietin-related protein 1): listed by CellChatDB (via LIANA), CellChatDB v2, Cellinker (via LIANA), LIANA consensus; ANGPTL signalling; secreted signaling; PMID 24478758
20. COL10A1 (Collagen alpha-1(X) chain): listed by CellPhoneDB (via LIANA), ICELLNET (via LIANA), LIANA consensus
21. COL11A1 (Collagen alpha-1(XI) chain): listed by CellPhoneDB (via LIANA), ICELLNET (via LIANA), LIANA consensus
22. COL11A2 (Collagen alpha-2(XI) chain): listed by CellPhoneDB (via LIANA), ICELLNET (via LIANA), LIANA consensus
23. COL12A1 (Collagen alpha-1(XII) chain): listed by CellPhoneDB (via LIANA), ICELLNET (via LIANA), LIANA consensus
24. COL13A1 (Collagen alpha-1(XIII) chain): listed by CellPhoneDB (via LIANA), ICELLNET (via LIANA), LIANA consensus
25. COL14A1 (Collagen alpha-1(XIV) chain): listed by CellPhoneDB (via LIANA), ICELLNET (via LIANA), LIANA consensus
26. COL15A1 (Collagen alpha-1(XV) chain): listed by CellPhoneDB (via LIANA), ICELLNET (via LIANA), LIANA consensus
27. COL16A1 (Collagen alpha-1(XVI) chain): listed by CellPhoneDB (via LIANA), ICELLNET (via LIANA), LIANA consensus
28. COL17A1 (Collagen alpha-1(XVII) chain): listed by CellPhoneDB (via LIANA), ICELLNET (via LIANA), LIANA consensus
29. COL18A1 (Collagen alpha-1(XVIII) chain): listed by CellPhoneDB (via LIANA), ICELLNET (via LIANA), LIANA consensus
30. COL19A1 (Collagen alpha-1(XIX) chain): listed by CellPhoneDB (via LIANA), ICELLNET (via LIANA), LIANA consensus
31. COL20A1 (Collagen alpha-1(XX) chain): listed by CellPhoneDB (via LIANA), ICELLNET (via LIANA), LIANA consensus
32. COL21A1 (Collagen alpha-1(XXI) chain): listed by CellPhoneDB (via LIANA), ICELLNET (via LIANA), LIANA consensus
33. COL22A1 (Collagen alpha-1(XXII) chain): listed by CellPhoneDB (via LIANA), ICELLNET (via LIANA), LIANA consensus
34. COL24A1 (Collagen alpha-1(XXIV) chain): listed by CellPhoneDB (via LIANA), ICELLNET (via LIANA), LIANA consensus
35. COL26A1 (Collagen alpha-1(XXVI) chain): listed by CellPhoneDB (via LIANA), ICELLNET (via LIANA), LIANA consensus
36. COL27A1 (Collagen alpha-1(XXVII) chain): listed by CellPhoneDB (via LIANA), ICELLNET (via LIANA), LIANA consensus
37. COL28A1 (Collagen alpha-1(XXVIII) chain): listed by CellPhoneDB (via LIANA), ICELLNET (via LIANA), LIANA consensus
38. COL3A1 (Collagen alpha-1(III) chain): listed by CellPhoneDB (via LIANA), ICELLNET (via LIANA), LIANA consensus
39. COL5A1 (Collagen alpha-1(V) chain): listed by CellPhoneDB (via LIANA), ICELLNET (via LIANA), LIANA consensus
40. COL5A2 (Collagen alpha-2(V) chain): listed by CellPhoneDB (via LIANA), ICELLNET (via LIANA), LIANA consensus
41. COL5A3 (Collagen alpha-3(V) chain): listed by CellPhoneDB (via LIANA), ICELLNET (via LIANA), LIANA consensus
42. COL7A1 (Collagen alpha-1(VII) chain): listed by CellPhoneDB (via LIANA), ICELLNET (via LIANA), LIANA consensus
43. COL8A1 (Collagen alpha-1(VIII) chain): listed by CellPhoneDB (via LIANA), ICELLNET (via LIANA), LIANA consensus
44. COL8A2 (Collagen alpha-2(VIII) chain): listed by CellPhoneDB (via LIANA), ICELLNET (via LIANA), LIANA consensus
45. LAMA1 (Laminin subunit alpha-1): listed by CellChatDB (via LIANA), CellChatDB v2, Cellinker (via LIANA); LAMININ signalling; ecm-receptor; KEGG: hsa04512
46. LAMA2 (Laminin subunit alpha-2): listed by CellChatDB (via LIANA), CellChatDB v2; LAMININ signalling; ecm-receptor; KEGG: hsa04512
47. LAMA3 (Laminin subunit alpha-3): listed by CellChatDB (via LIANA), CellChatDB v2; LAMININ signalling; ecm-receptor; KEGG: hsa04512
48. LAMA4 (Laminin subunit alpha-4): listed by CellChatDB (via LIANA), CellChatDB v2; LAMININ signalling; ecm-receptor; KEGG: hsa04512
49. LAMA5 (Laminin subunit alpha-5): listed by CellChatDB (via LIANA), CellChatDB v2; LAMININ signalling; ecm-receptor; KEGG: hsa04512
50. LAMB1 (Laminin subunit beta-1): listed by CellChatDB (via LIANA), CellChatDB v2; LAMININ signalling; ecm-receptor; KEGG: hsa04512
51. LAMB2 (Laminin subunit beta-2): listed by CellChatDB (via LIANA), CellChatDB v2; LAMININ signalling; ecm-receptor; KEGG: hsa04512
52. LAMB3 (Laminin subunit beta-3): listed by CellChatDB (via LIANA), CellChatDB v2; LAMININ signalling; ecm-receptor; KEGG: hsa04512
53. LAMC1 (Laminin subunit gamma-1): listed by CellChatDB (via LIANA), CellChatDB v2; LAMININ signalling; ecm-receptor; KEGG: hsa04512
54. LAMC2 (Laminin subunit gamma-2): listed by CellChatDB (via LIANA), CellChatDB v2; LAMININ signalling; ecm-receptor; KEGG: hsa04512
55. LAMC3 (Laminin subunit gamma-3): listed by CellChatDB (via LIANA), CellChatDB v2; LAMININ signalling; ecm-receptor; KEGG: hsa04512
56. ADAM9 (Disintegrin and metalloproteinase domain-containing protein 9): listed by ICELLNET v2; ECM interaction; PMID 15361064
57. CDH1 (Cadherin-1): listed by Cellinker (via LIANA)
58. CDH12 (Cadherin-12): listed by CellChatDB v2; CDH signalling; cell-cell contact; PMID 34385456

Receptor: ITGA1+ITGB1